Pathway figure: Rac1 activation and Wnt synergistically enhance Beta-catenin transactivation in the canonical Wnt pathway
Paper: Rac1 augments Wnt signaling by stimulating β-catenin–lymphoid enhancer factor-1 complex assembly independent of β-catenin nuclear import. Cara Jamieson, et al. J Cell Sci. 2015 Nov 1;128(21):3933-3946. PMC4657330, F8
Text mining of the figure suggests these Homo sapiens genes: RAC1, GSK3B, APC

Caption: Rac1 activation and Wnt synergistically enhance β-catenin transactivation in the canonical Wnt pathway. In Wnt stimulated cells or in cancer when there are mutations in key pathway components (*Axin, APC, β-catenin) β-catenin is driven into the nuclei of cells to transactivate Wnt target genes in co-operation with LEF-1/TCF transcription factors. In addition to Wnt, active Rac1 augments the transcription of Wnt target genes through the following steps: (1) loss of β-catenin membrane retention after Rac1 activation; (2) increased nuclear localization of active Rac1–β-catenin complexes; (3) phosphorylation of β-catenin at S191 and S605 by JNK2, leading to (4) increased binding of phosphorylated β-catenin to the transcription factor LEF-1 and enhanced transactivation. It is possible that phosphorylation of β-catenin at S191 and S605 could occur in either nucleus or cytoplasm.
